# ZNF198-PML complex

Organism: Homo sapiens
Source: CORUM
Purification: coimmunoprecipitation
Reference: PMID 17027752

The authors show by coimmunoprecipitation that PML and sumoylated ZNF198 are in a protein complex in the cell.

Subunits (2):
- ZMYM2 (zinc finger MYM-type containing 2): Zinc finger MYM-type protein 2
- PML (PML nuclear body scaffold): Protein PML

Functions: nucleus; regulation of DNA-templated transcription; regulation of RNA biosynthetic process
Disease: ZMYM2 is involved in myeloproliferative disorder.
